myhz2 (ZFIN:ZDB-GENE-020604-1)
GO-CAM causal activity model. Organism: Danio rerio.

Annotated activities:
- myhz2 acts causally upstream of or within embryonic skeletal system development [mutant phenotype: PMID 28835471]
- myhz2 acts causally upstream of or within skeletal system development [mutant phenotype: PMID 28835471]
- myhz2 acts causally upstream of or within response to activity [direct assay: PMID 16966387]
- myhz2 acts causally upstream of or within skeletal muscle fiber development [mutant phenotype: PMID 24523292]